Pathway: NAD(+) biosynthesis
Organism: Chlorobium phaeovibrioides (strain DSM 265 / 1930) (Prosthecochloris vibrioformis (strain DSM 265))

Class: Cofactor biosynthesis

Sub-pathway: deamido-NAD(+) from nicotinate D-ribonucleotide
Step 1 of 1: Probable nicotinate-nucleotide adenylyltransferase, gene nadD (Cvib_1733), UniProt A4SGY4, EC 2.7.7.18
  nicotinate beta-D-ribonucleotide + ATP + H(+) = deamido-NAD(+) + diphosphate [RHEA:22860]
  Function: Catalyzes the reversible adenylation of nicotinate mononucleotide (NaMN) to nicotinic acid adenine dinucleotide (NaAD).
  Evidence for the pathway: by sequence model

Sub-pathway: NAD(+) from deamido-NAD(+) (ammonia route)
Step 1 of 1: NH(3)-dependent NAD(+) synthetase, gene nadE (Cvib_1211), UniProt A4SFG4, EC 6.3.1.5
  deamido-NAD(+) + NH4(+) + ATP = AMP + diphosphate + NAD(+) + H(+) [RHEA:21188]
  Evidence for the pathway: by sequence model
